Organism: Mus musculus
Source: UbiBrowser, known E3 ligase substrates

Substrates (6):
- Arhgef15 (Rho guanine nucleotide exchange factor 15): PMID 31114479
- Kmt2d (lysine (K)-specific methyltransferase 2D): PMID 30230575
- Rab3a (RAB3A, member RAS oncogene family): PMID 33542309
- Rph3a (rabphilin 3A): PMID 33542309
- Snca (synuclein, alpha): PMID 22199232
- Trp53 (transformation related protein 53): PMID 22199232

E3 family: HECT
E3 ubiquitin ligase: Ube3a (ubiquitin protein ligase E3A)
